Organism: Homo sapiens

Regulation collected from pathway and interaction resources:
- NFKB1+RELA complex induces transcription of [this gene product] [CytReg, DoRothEA-A, ExTRI, TFactS, TRRUST; PMID 10446393, 10553070, 10713703, 11006105, 11035047, 11035116, 11145913, 11254713, 11574819, 11937538, 11973130, 11981162, 12027419, 15322180, 15466594, 15477007, 15585831, 15710339, 1604322, 16125242, 16168555, 16337472, 16670309, 1701825, 1707162, 17179947, 1740667, 17632414, 17641034, 1777483, 18045535, 18207244, 18457880, 18829987, 18831712, 19968887, 20429413, 21832163, 21955384, 22427656, 23129057, 23578476, 2595372, 28199730, 2848811, 7623820, 7730629, 7744006, 7905283, 7915738, 7957556, 8152309, 8254209, 8473495, 8515075, 8577772, 8598494, 8668173, 8670878, 8814256, 8834450, 8893011, 8920856, 8934574, 8977179, 9111330, 9135552, 9233628, 9417120, 9584155, 9619918, 9712026, 9737979, 9840924]
- NFKB1+RELB complex induces transcription of [this gene product] [CytReg, DoRothEA-A, ExTRI, TFactS, TRRUST; PMID 10446393, 10553070, 10713703, 11006105, 11035047, 11035116, 11145913, 11254713, 11574819, 11937538, 11973130, 11981162, 12027419, 15322180, 15466594, 15477007, 15585831, 15710339, 1604322, 16125242, 16168555, 16337472, 16670309, 1701825, 1707162, 17179947, 1740667, 17632414, 17641034, 1777483, 18045535, 18207244, 18457880, 18829987, 18831712, 19968887, 20429413, 21832163, 21955384, 22427656, 23129057, 23578476, 2595372, 28199730, 2848811, 7623820, 7730629, 7744006, 7905283, 7915738, 7957556, 8152309, 8254209, 8473495, 8515075, 8577772, 8598494, 8668173, 8670878, 8814256, 8834450, 8893011, 8920856, 8934574, 8977179, 9111330, 9135552, 9233628, 9417120, 9584155, 9619918, 9712026, 9737979, 9840924]
- NFKB2 complex induces transcription of [this gene product] [CytReg, DoRothEA-A, ExTRI, TFactS, TRRUST; PMID 10446393, 10553070, 10713703, 11006105, 11035047, 11035116, 11145913, 11254713, 11574819, 11937538, 11973130, 11981162, 12027419, 15322180, 15466594, 15477007, 15585831, 15710339, 1604322, 16125242, 16168555, 16337472, 16670309, 1701825, 1707162, 17179947, 1740667, 17632414, 17641034, 1777483, 18045535, 18207244, 18457880, 18829987, 18831712, 19968887, 20429413, 21832163, 21955384, 22427656, 23129057, 23578476, 2595372, 28199730, 2848811, 7623820, 7730629, 7744006, 7905283, 7915738, 7957556, 8152309, 8254209, 8473495, 8515075, 8577772, 8598494, 8668173, 8670878, 8814256, 8834450, 8893011, 8920856, 8934574, 8977179, 9111330, 9135552, 9233628, 9417120, 9584155, 9619918, 9712026, 9737979, 9840924]
- NFKB2+REL complex induces transcription of [this gene product] [CytReg, DoRothEA-A, ExTRI, TFactS, TRRUST; PMID 10446393, 10553070, 10713703, 11006105, 11035047, 11035116, 11145913, 11254713, 11574819, 11937538, 11973130, 11981162, 12027419, 15322180, 15466594, 15477007, 15585831, 15710339, 1604322, 16125242, 16168555, 16337472, 16670309, 1701825, 1707162, 17179947, 1740667, 17632414, 17641034, 1777483, 18045535, 18207244, 18457880, 18829987, 18831712, 19968887, 20429413, 21832163, 21955384, 22427656, 23129057, 23578476, 2595372, 28199730, 2848811, 7623820, 7730629, 7744006, 7905283, 7915738, 7957556, 8152309, 8254209, 8473495, 8515075, 8577772, 8598494, 8668173, 8670878, 8814256, 8834450, 8893011, 8920856, 8934574, 8977179, 9111330, 9135552, 9233628, 9417120, 9584155, 9619918, 9712026, 9737979, 9840924]
- NFKB2+RELA complex induces transcription of [this gene product] [CytReg, DoRothEA-A, ExTRI, TFactS, TRRUST; PMID 10446393, 10553070, 10713703, 11006105, 11035047, 11035116, 11145913, 11254713, 11574819, 11937538, 11973130, 11981162, 12027419, 15322180, 15466594, 15477007, 15585831, 15710339, 1604322, 16125242, 16168555, 16337472, 16670309, 1701825, 1707162, 17179947, 1740667, 17632414, 17641034, 1777483, 18045535, 18207244, 18457880, 18829987, 18831712, 19968887, 20429413, 21832163, 21955384, 22427656, 23129057, 23578476, 2595372, 28199730, 2848811, 7623820, 7730629, 7744006, 7905283, 7915738, 7957556, 8152309, 8254209, 8473495, 8515075, 8577772, 8598494, 8668173, 8670878, 8814256, 8834450, 8893011, 8920856, 8934574, 8977179, 9111330, 9135552, 9233628, 9417120, 9584155, 9619918, 9712026, 9737979, 9840924]
- NFKB2+RELB complex induces transcription of [this gene product] [CytReg, DoRothEA-A, ExTRI, TFactS, TRRUST; PMID 10446393, 10553070, 10713703, 11006105, 11035047, 11035116, 11145913, 11254713, 11574819, 11937538, 11973130, 11981162, 12027419, 15322180, 15466594, 15477007, 15585831, 15710339, 1604322, 16125242, 16168555, 16337472, 16670309, 1701825, 1707162, 17179947, 1740667, 17632414, 17641034, 1777483, 18045535, 18207244, 18457880, 18829987, 18831712, 19968887, 20429413, 21832163, 21955384, 22427656, 23129057, 23578476, 2595372, 28199730, 2848811, 7623820, 7730629, 7744006, 7905283, 7915738, 7957556, 8152309, 8254209, 8473495, 8515075, 8577772, 8598494, 8668173, 8670878, 8814256, 8834450, 8893011, 8920856, 8934574, 8977179, 9111330, 9135552, 9233628, 9417120, 9584155, 9619918, 9712026, 9737979, 9840924]
- REL complex induces transcription of [this gene product] [CytReg, DoRothEA-A, ExTRI, TFactS, TRRUST; PMID 10446393, 10553070, 10713703, 11006105, 11035047, 11035116, 11145913, 11254713, 11574819, 11937538, 11973130, 11981162, 12027419, 15322180, 15466594, 15477007, 15585831, 15710339, 1604322, 16125242, 16168555, 16337472, 16670309, 1701825, 1707162, 17179947, 1740667, 17632414, 17641034, 1777483, 18045535, 18207244, 18457880, 18829987, 18831712, 19968887, 20429413, 21832163, 21955384, 22427656, 23129057, 23578476, 2595372, 28199730, 2848811, 7623820, 7730629, 7744006, 7905283, 7915738, 7957556, 8152309, 8254209, 8473495, 8515075, 8577772, 8598494, 8668173, 8670878, 8814256, 8834450, 8893011, 8920856, 8934574, 8977179, 9111330, 9135552, 9233628, 9417120, 9584155, 9619918, 9712026, 9737979, 9840924]
- RELA complex induces transcription of [this gene product] [CytReg, DoRothEA-A, ExTRI, TFactS, TRRUST; PMID 10446393, 10553070, 10713703, 11006105, 11035047, 11035116, 11145913, 11254713, 11574819, 11937538, 11973130, 11981162, 12027419, 15322180, 15466594, 15477007, 15585831, 15710339, 1604322, 16125242, 16168555, 16337472, 16670309, 1701825, 1707162, 17179947, 1740667, 17632414, 17641034, 1777483, 18045535, 18207244, 18457880, 18829987, 18831712, 19968887, 20429413, 21832163, 21955384, 22427656, 23129057, 23578476, 2595372, 28199730, 2848811, 7623820, 7730629, 7744006, 7905283, 7915738, 7957556, 8152309, 8254209, 8473495, 8515075, 8577772, 8598494, 8668173, 8670878, 8814256, 8834450, 8893011, 8920856, 8934574, 8977179, 9111330, 9135552, 9233628, 9417120, 9584155, 9619918, 9712026, 9737979, 9840924]
- RELA+RELB complex induces transcription of [this gene product] [CytReg, DoRothEA-A, ExTRI, TFactS, TRRUST; PMID 10446393, 10553070, 10713703, 11006105, 11035047, 11035116, 11145913, 11254713, 11574819, 11937538, 11973130, 11981162, 12027419, 15322180, 15466594, 15477007, 15585831, 15710339, 1604322, 16125242, 16168555, 16337472, 16670309, 1701825, 1707162, 17179947, 1740667, 17632414, 17641034, 1777483, 18045535, 18207244, 18457880, 18829987, 18831712, 19968887, 20429413, 21832163, 21955384, 22427656, 23129057, 23578476, 2595372, 28199730, 2848811, 7623820, 7730629, 7744006, 7905283, 7915738, 7957556, 8152309, 8254209, 8473495, 8515075, 8577772, 8598494, 8668173, 8670878, 8814256, 8834450, 8893011, 8920856, 8934574, 8977179, 9111330, 9135552, 9233628, 9417120, 9584155, 9619918, 9712026, 9737979, 9840924]
- RELB complex induces transcription of [this gene product] [CytReg, DoRothEA-A, ExTRI, TFactS, TRRUST; PMID 10446393, 10553070, 10713703, 11006105, 11035047, 11035116, 11145913, 11254713, 11574819, 11937538, 11973130, 11981162, 12027419, 15322180, 15466594, 15477007, 15585831, 15710339, 1604322, 16125242, 16168555, 16337472, 16670309, 1701825, 1707162, 17179947, 1740667, 17632414, 17641034, 1777483, 18045535, 18207244, 18457880, 18829987, 18831712, 19968887, 20429413, 21832163, 21955384, 22427656, 23129057, 23578476, 2595372, 28199730, 2848811, 7623820, 7730629, 7744006, 7905283, 7915738, 7957556, 8152309, 8254209, 8473495, 8515075, 8577772, 8598494, 8668173, 8670878, 8814256, 8834450, 8893011, 8920856, 8934574, 8977179, 9111330, 9135552, 9233628, 9417120, 9584155, 9619918, 9712026, 9737979, 9840924]
- REL+RELA complex induces transcription of [this gene product] [CytReg, DoRothEA-A, ExTRI, TFactS, TRRUST; PMID 10446393, 10553070, 10713703, 11006105, 11035047, 11035116, 11145913, 11254713, 11574819, 11937538, 11973130, 11981162, 12027419, 15322180, 15466594, 15477007, 15585831, 15710339, 1604322, 16125242, 16168555, 16337472, 16670309, 1701825, 1707162, 17179947, 1740667, 17632414, 17641034, 1777483, 18045535, 18207244, 18457880, 18829987, 18831712, 19968887, 20429413, 21832163, 21955384, 22427656, 23129057, 23578476, 2595372, 28199730, 2848811, 7623820, 7730629, 7744006, 7905283, 7915738, 7957556, 8152309, 8254209, 8473495, 8515075, 8577772, 8598494, 8668173, 8670878, 8814256, 8834450, 8893011, 8920856, 8934574, 8977179, 9111330, 9135552, 9233628, 9417120, 9584155, 9619918, 9712026, 9737979, 9840924]
- REL+RELB complex induces transcription of [this gene product] [CytReg, DoRothEA-A, ExTRI, TFactS, TRRUST; PMID 10446393, 10553070, 10713703, 11006105, 11035047, 11035116, 11145913, 11254713, 11574819, 11937538, 11973130, 11981162, 12027419, 15322180, 15466594, 15477007, 15585831, 15710339, 1604322, 16125242, 16168555, 16337472, 16670309, 1701825, 1707162, 17179947, 1740667, 17632414, 17641034, 1777483, 18045535, 18207244, 18457880, 18829987, 18831712, 19968887, 20429413, 21832163, 21955384, 22427656, 23129057, 23578476, 2595372, 28199730, 2848811, 7623820, 7730629, 7744006, 7905283, 7915738, 7957556, 8152309, 8254209, 8473495, 8515075, 8577772, 8598494, 8668173, 8670878, 8814256, 8834450, 8893011, 8920856, 8934574, 8977179, 9111330, 9135552, 9233628, 9417120, 9584155, 9619918, 9712026, 9737979, 9840924]
- JUN (Transcription factor Jun) activates (majority of sources) or inhibits [this gene product] [CytReg, DoRothEA-A, ExTRI, HTRI, HTRIdb, IntAct, KEGG, NTNU.Curated, RegNetwork, TFactS, TRED, TRRD, TRRUST, DoRothEA confidence A; PMID 10320367, 10700231, 10878360, 12370343, 12884855, 16116194, 17097050, 1737937, 1740667, 19181930, 20557936, 21832163, 7565732, 7642615, 7739550, 7989759, 8051409, 8114694, 8397339, 8436291, 8468462, 8473495, 8660843, 8683110, 9233628, 9541574, 9590239, 9605137, 9774418]
- FOS (Protein c-Fos) induces transcription of [this gene product] [CytReg, ExTRI, GEREDB, IntAct, KEGG, RegNetwork, TRED, DoRothEA confidence A; PMID 10601992, 11260070, 11262396, 11385624, 11685114, 12432566, 1305903, 15170389, 1737937, 18725523, 1916630, 19181930, 20557936, 20680391, 22474330, 2518655, 7565732, 7739550, 7989759, 8114694, 8397339, 8468462, 8473495, 8660843, 8893011, 9233628, 9590239, 9605137]
- REL (Proto-oncogene c-Rel) induces transcription of [this gene product] [CytReg, ExTRI, RegNetwork, TRED, TRRUST, DoRothEA confidence A; PMID 11254713, 11313336, 11917142, 12646638, 15079071, 16585559, 17182554, 17641034, 21371435, 21832163, 21890374, 22860011, 24853588, 27898347, 7623820, 7744006, 7969133, 7982907, 8152309, 8383323, 8670878, 8814256, 8920856, 8934574, 8977179, 9233628, 9547358, 9605137]
- RELA (Transcription factor p65) induces transcription of [this gene product] [CytReg, ExTRI, IntAct, KEGG, RegNetwork, TRED, TRRUST, DoRothEA confidence A; PMID 11035116, 11145913, 12027419, 15477007, 15585831, 15710339, 1604322, 16275766, 17179947, 18045535, 18207244, 19968887, 21832163, 22427656, 23578476, 28199730, 7623820, 7730629, 8383323, 8814256, 8934574, 8977179, 9111330, 9135552, 9233628, 9417120, 9605137, 9737979]
- NFKB1 (Nuclear factor NF-kappa-B p105 subunit) induces transcription of [this gene product] [CytReg, DoRothEA-A, ExTRI, KEGG, PAZAR, RegNetwork, TFactS, TRED, TRRUST, DoRothEA confidence A; PMID 11035116, 11145913, 12027419, 15079071, 15477007, 1604322, 1707162, 17491020, 17641034, 1777483, 18207244, 19968887, 2848811, 7623820, 7730629, 7744006, 7957556, 8254209, 8383323, 8814256, 8834450, 8977179, 9111330, 9135552, 9233628, 9737979]
- NFATC2 (Nuclear factor of activated T-cells, cytoplasmic 2) induces transcription of [this gene product] [CytReg, ExTRI, GEREDB, IntAct, KEGG, PAZAR, DoRothEA confidence A; PMID 11956291, 12560487, 15180435, 16873067, 1712901, 17237447, 17513763, 18097033, 20557936, 21458306, 21799768, 21832163, 24561192, 7565732, 7706710, 7982959, 8014029, 8098881, 8397339, 8441422, 8576111, 8577772, 8631809, 8668213, 9047239]
- FOXP3 (Forkhead box protein P3) represses transcription of [this gene product] [CytReg, ExTRI, IntAct, NTNU.Curated, TRRUST, DoRothEA confidence A; PMID 11483607, 16873067, 17028180, 17416586, 17430097, 17586580, 17632414, 17922010, 18324310, 18759924, 18779564, 19172156, 19564342, 20429413, 21458306, 21654845, 21955384, 22579476, 22806628, 23275607, 23954131, 25567984]
- NFATC1 (Nuclear factor of activated T-cells, cytoplasmic 1) induces transcription of [this gene product] [CytReg, DoRothEA-A, ExTRI, GEREDB, IntAct, KEGG, NTNU.Curated, PAZAR, SIGNOR, TFactS, TRRUST, DoRothEA confidence A; PMID 10656874, 12560487, 15005855, 15347678, 16498406, 17179947, 17513763, 18097033, 18769450, 19181930, 19564342, 20557936, 21832163, 23924068, 7730629, 7739550, 8202141, 8543769, 8631809, 8660843, 9756940, 10022916]
- POU2F1 (POU domain, class 2, transcription factor 1) induces transcription of [this gene product] [CytReg, DoRothEA-A, ExTRI, NTNU.Curated, PAZAR, RegNetwork, TRED, TRRUST, DoRothEA confidence A; PMID 11781715, 16498406, 1701825, 1707162, 17548609, 21051540, 2204815, 2848811, 7989759, 8436291, 8473495, 8660843, 8977179, 9047239, 9135552]
- CREM (cAMP-responsive element modulator) activates (majority of sources) or inhibits [this gene product] [CytReg, DoRothEA-A, ExTRI, HTRI, HTRIdb, IntAct, SIGNOR, TRRUST, DoRothEA confidence A; PMID 10586058, 11238674, 12370343, 12626549, 15322221, 15841182, 17056544, 17237447, 21976679, 22942433, 23019580, 23124208, 8622971, 9545284]
- STAT5A (Signal transducer and activator of transcription 5A) induces transcription of [this gene product] [ExTRI, KEGG, KEGG-MEDICUS; PMID 10022878, 11435608, 17182565, 17911616, 22854263, 24550509, 24587342, 7479881, 8683106, 8943338, 9121484, 9817603]
- CREB1 (Cyclic AMP-responsive element-binding protein 1) induces transcription of [this gene product] [CytReg, ExTRI, NTNU.Curated, RegNetwork, TFactS, TRED, TRRD, TRRUST, DoRothEA confidence A; PMID 11238674, 11313407, 12370343, 12432566, 12626549, 15993752, 17548609, 8670878, 8814256]
- EGR1 (Early growth response protein 1) induces transcription of [this gene product] [CytReg, ExTRI, NTNU.Curated, PAZAR, RegNetwork, TFactS, TRED, TRRUST, DoRothEA confidence A; PMID 10656874, 12560487, 17142725, 19915002, 20680391, 7673240, 8773576, 9756940]
- JUNB (Transcription factor JunB) induces transcription of [this gene product] [CytReg, ExTRI, GEREDB, IntAct, DoRothEA confidence D; PMID 11385624, 11685114, 1737937, 18424718, 18769450, 21371435, 7989759]
- POU2F2 (POU domain, class 2, transcription factor 2) induces transcription of [this gene product] [CytReg, ExTRI, GEREDB, NTNU.Curated, RegNetwork, TRED, DoRothEA confidence D; PMID 11781715, 1620122, 21832163, 2204815, 7931079, 7989759, 8977179]
- NFATC3 (Nuclear factor of activated T-cells, cytoplasmic 3) induces transcription of [this gene product] [CytReg, ExTRI; PMID 17513763, 21642596, 7730629, 7739550, 8543769, 9017603]
- PPARG (Peroxisome proliferator-activated receptor gamma) represses transcription of [this gene product] [CytReg, ExTRI, GEREDB, NTNU.Curated; PMID 10671476, 11726648, 15187132, 16611855, 19217272, 19712756]
- IKZF1 (DNA-binding protein Ikaros) represses transcription of [this gene product] [CytReg, ExTRI, NTNU.Curated; PMID 17148585, 18025173, 19828627, 22684523, 24328678]
- MYC (Myc proto-oncogene protein) induces transcription of [this gene product] [DoRothEA-A, ExTRI, HTRI, HTRIdb, RegNetwork, TRED, DoRothEA confidence A; PMID 10702306, 12695333, 1349016, 8962093, 9417120]
- SP1 (Transcription factor Sp1) induces transcription of [this gene product] [CytReg, ExTRI, RegNetwork, TRED, TRRUST, DoRothEA confidence A; PMID 10656874, 12560487, 8814256, 9175624, 9756940]
- HMGA1 (High mobility group protein HMG-I/HMG-Y) induces transcription of [this gene product] [CytReg, ExTRI; PMID 10706706, 10848593, 8896456, 8934574]
- RUNX1 (Runt-related transcription factor 1) induces transcription of [this gene product] [CytReg, ExTRI, GEREDB, IntAct, Pavlidis2021, TRRUST, DoRothEA confidence A; PMID 17377532, 17466384, 21292764, 22253733]
- TP53 (Cellular tumor antigen p53) represses transcription of [this gene product] [ExTRI, GEREDB, NTNU.Curated, RegNetwork, TRED, DoRothEA confidence D; PMID 10479400, 11129286, 12471108, 8877730]
- VDR (Vitamin D3 receptor) activates (majority of sources) or inhibits [this gene product] [CytReg, ExTRI, TRRUST, DoRothEA confidence D; PMID 22529297, 7565732, 9551973, 9553089]
- ETS1 (Protein C-ets-1) activates (majority of sources) or inhibits [this gene product] [CytReg, ExTRI, NTNU.Curated, RegNetwork, TRED, TRRUST, DoRothEA confidence A; PMID 24019486, 7876544, 9780181]
- JUND (Transcription factor JunD) induces transcription of [this gene product] [CytReg, ExTRI; PMID 11685114, 1737937, 7989759]
- TBX21 (T-box transcription factor TBX21) represses transcription of [this gene product] [ExTRI, SIGNOR; PMID 10761931, 16275766, 24006458]
- ZEB1 (Zinc finger E-box-binding homeobox 1) represses transcription of [this gene product] [CytReg, ExTRI, NTNU.Curated; PMID 11893416, 19181930, 9574548]
- FOSB (Protein FosB) induces transcription of [this gene product] [CytReg, ExTRI, NTNU.Curated; PMID 7989759, 9171236]
- FOSL1 (Fos-related antigen 1) represses transcription of [this gene product] [ExTRI, NTNU.Curated; PMID 11385624, 1737937]
- FOXK2 (Forkhead box protein K2) induces transcription of [this gene product] [ExTRI, GOA, NTNU.Curated, TRRUST, DoRothEA confidence D; PMID 16624804, 9065434]
- IKZF3 (Zinc finger protein Aiolos) induces transcription of [this gene product] [CytReg, ExTRI, NTNU.Curated; PMID 20676092, 22751139]
- IRF4 (Interferon regulatory factor 4) induces transcription of [this gene product] [CytReg, ExTRI; PMID 12374808, 21890374]
- NFAM1 (NFAT activation molecule 1) regulates transcription of [this gene product] [PAZAR; PMID 1707162, 2848811]
- NR3C1 (Glucocorticoid receptor) represses transcription of [this gene product] [ExTRI, GEREDB, NTNU.Curated; PMID 2159467, 9510064]
- RORC (Nuclear receptor ROR-gamma) represses transcription of [this gene product] [ExTRI, GEREDB, NTNU.Curated; PMID 10820242, 11550795]
- TCF7 (Transcription factor 7) induces transcription of [this gene product] [CytReg, ExTRI, NTNU.Curated; PMID 2088505, 23954131]
- BACH2 (Transcription regulator protein BACH2) induces transcription of [this gene product] [CytReg, ExTRI, IntAct, NTNU.Curated, TRRUST, DoRothEA confidence A; PMID 18769450]
- EGR4 (Early growth response protein 4) induces transcription of [this gene product] [CytReg, RegNetwork, TRED, DoRothEA confidence D; PMID 12560487]
- ETS2 (Protein C-ets-2) represses transcription of [this gene product] [ExTRI, NTNU.Curated, RegNetwork, TRED, DoRothEA confidence D; PMID 14735145]
- FOSL2 (Fos-related antigen 2) induces transcription of [this gene product] [CytReg; PMID 21832163]
- FOXP1 (Forkhead box protein P1) induces transcription of [this gene product] [DoRothEA-A, JASPAR, PAZAR, TFe, DoRothEA confidence A; PMID 12692134]
- HDAC1 (Histone deacetylase 1) represses transcription of [this gene product] [TRRUST; PMID 17056544]
- IKZF2 (Zinc finger protein Helios) induces transcription of [this gene product] [CytReg, ExTRI; PMID 23275607]
- ILF2 (Interleukin enhancer-binding factor 2) regulates transcription of [this gene product] [TRRUST; PMID 9065434]
- ILF3 (Interleukin enhancer-binding factor 3) induces transcription of [this gene product] [TRRUST; PMID 18097023]
- KAT5 (Histone acetyltransferase KAT5) induces transcription of [this gene product] [TRRUST; PMID 11145913]
- KLF2 (Krueppel-like factor 2) induces transcription of [this gene product] [CytReg, ExTRI, TRRUST, DoRothEA confidence D; PMID 16116194]
- MAFK (Transcription factor MafK) induces transcription of [this gene product] [CytReg, ExTRI; PMID 11737266]
- NR2F6 (Nuclear receptor subfamily 2 group F member 6) induces transcription of [this gene product] [CytReg, ExTRI; PMID 18701084]
- NR4A1 (Nuclear receptor subfamily 4immunitygroup A member 1) induces transcription of [this gene product] [ExTRI, NTNU.Curated; PMID 15466594]
- PPARA (Peroxisome proliferator-activated receptor alpha) induces transcription of [this gene product] [ExTRI, NTNU.Curated; PMID 12296295]
- RXRA (Retinoic acid receptor RXR-alpha) induces transcription of [this gene product] [CytReg; PMID 7565732]
- SATB1 (DNA-binding protein SATB1) induces transcription of [this gene product] [CytReg, ExTRI, TRRUST, DoRothEA confidence D; PMID 15713622]
- SMAD2 (SMAD family member 2) induces transcription of [this gene product] [CytReg, ExTRI, NTNU.Curated; PMID 21862595]
- SMAD3 (SMAD family member 3) induces transcription of [this gene product] [CytReg, ExTRI, NTNU.Curated; PMID 21862595]
- STAT3 (Signal transducer and activator of transcription 3) induces transcription of [this gene product] [TRRUST, DoRothEA confidence D; PMID 18550668]
- STAT5B (Signal transducer and activator of transcription 5B) induces transcription of [this gene product] [ExTRI, KEGG-MEDICUS; PMID 10022878]
- TOB1 (Protein Tob1) represses transcription of [this gene product] [TRRUST; PMID 11694881]
- ZFP36 (mRNA decay activator protein ZFP36) represses transcription of [this gene product] [TRRUST; PMID 15634918]
- Small molecules without a cited paper, each acts on [this gene product]: 126941, 9829523 [CancerDrugsDB]
- Binding partners, no direction known: GATA3 [KEGG]; [this gene product] [HINT, HPRD, NetPath; PMID 12582206, 14664558, 17032757, 17832837, 22446627, 29942088, 33796411, 35294290, 3116143, 8049354, 8260650]; KITLG [KEGG]; STAT4 [KEGG]; STAT6 [KEGG]

Intercellular roles and location: extracellular, ligand, secreted
SIGNOR pathways: Mitochondrial dynamics in T cell exhaustion; iCAF signaling in PDAC
NetPath pathways: Gastrin; [this gene product] (IL-2)
SignaLink pathways: JAK/STAT

Target: IL2 (part 2 of 2)
Identifier: P60568
Protein name: Interleukin-2